Organism: Homo sapiens
Source: UniProt tissue, tissue

Members (6):
- DHCR24, ECHDC3, IFNAR2, INPP5D, RIPOR2, ZNF268

Category: Blood cells